tachykinin receptor 3
KEGG ortholog K04224
Symbol: TACR3

Pathways
- Calcium signaling pathway (map04020)
- Neuroactive ligand-receptor interaction (map04080)
- Neuroactive ligand signaling (map04082)
- map04900 (map04900)

Diseases
- Hypogonadotropic hypogonadism (H00255)

Functional classification
- KEGG Orthology (KO) > Brite Hierarchies > Protein families: signaling and cellular processes > G protein-coupled receptors
- G protein-coupled receptors > Rhodopsin family > Peptide > Tachykinin

Genes in model organisms
- Homo sapiens (human): TACR3
- Mus musculus (house mouse): Tacr3
- Drosophila melanogaster (fruit fly): TkR86C, TkR99D
- Caenorhabditis elegans (nematode): tkr-2
- Rattus norvegicus (rat): Tacr3
- Danio rerio (zebrafish): 100333270, tacr3a, tacr3l

Cross-references
- GO: 0004995

References
- Topaloglu AK et al. TAC3 and TACR3 mutations in familial hypogonadotropic hypogonadism reveal a key role for Neurokinin B in the central control of reproduction. Nat Genet 41:354-8 (2009) doi:10.1038/ng.306
- Li XJ et al. Cloning, heterologous expression and developmental regulation of a Drosophila receptor for tachykinin-like peptides. EMBO J 10:3221-9 (1991) PMID:1717263
- Monnier D et al. NKD, a developmentally regulated tachykinin receptor in Drosophila. J Biol Chem 267:1298-302 (1992) PMID:1370464
